MNXR144439: UDP-N-acetylmuramate dehydrogenase

Reaction: UDP-N-acetyl-alpha-D-muramate (MNXM1107410) + NHXDP (MNXM168694) = NHXDPH (MNXM168695) + UDP-N-acetyl-3-O-(1-carboxyvinyl)-alpha-D-glucosamine (MNXM731472)
Not balanced or not checked.
EC numbers: 1.3.1.98 (UDP-N-acetylmuramate dehydrogenase)

The same reaction in each source database:
- SABIO-RK 6773: H+ + UDP-N-acetyl-3-(1-carboxyvinyl)-D-glucosamine + NHXDPH = UDP-N-acetylmuramate + NHXDP+
